IMP4: innate immunity interactions
Curated in InnateDB. Organism: Homo sapiens.

- APP physically associates with IMP4 (physical association). protein array, PMID 21832049